TET2: innate immunity interactions
Curated in InnateDB. Organism: Homo sapiens.

TET2 interacts with IL6 (physical association; IL6 dna). chromatin immunoprecipitation assay, dendritic cell, peripheral blood mononuclear cell, PMID 26287468